Data on one enzyme class from the literature (BRENDA)
Reaction: Cyclopentanol + NAD+ = Cyclopentanone + NADH + H+

Natural substrates and products:
- cyclopentanol + NAD+ -> cyclopentanone + NADH; Pseudomonas sp., Pseudomonas sp. N.C.I.B. 9872 [Griffin 1972]

Substrates and products:
- 1,4-cyclohexandiol + NAD+ -> 4-hydroxy-cyclohexanone + NADH (20-30% of the activity with cyclopentanol); Comamonas sp. [Iwaki 2002]
- 2-methylcyclohexanol + NAD+ -> 2-methyl-cyclohexanone + NADH (20-30% of the activity with cyclopentanol); Comamonas sp. [Iwaki 2002]
- cyclohexanol + NAD+ -> cyclohexanone + NADH (60% of the activity with cyclopentanol); Comamonas sp. [Iwaki 2002]
- cyclopentanol + NAD+ -> cyclopentanone + NADH; Comamonas sp. [Iwaki 2002]

Cofactors:
- NAD+; Pseudomonas sp., Comamonas sp. [Griffin 1972, Iwaki 2002]

Specific activity:
- 0.68 µmol/min/mg; Pseudomonas sp. [Griffin 1972]

Source tissue:
- culture condition:cyclopentanol-grown cell (induction of enzyme synthesis by growth in cyclopentanol-containing media); Pseudomonas sp. [Griffin 1972]

pH optimum:
- 9-10; Pseudomonas sp. [Griffin 1972]

Enzyme: EC 1.1.1.163: cyclopentanol dehydrogenase.
Class: Oxidoreductases > Acting on the CH-OH group of donors > With NAD+ or NADP+ as acceptor
BRENDA pathways: cyclohexanol degradation
KEGG pathways: Microbial metabolism in diverse environments
MetaCyc pathways: cyclohexanol degradation
Protein:
- Pseudomonas sp., Pseudomonas sp. N.C.I.B. 9872, Comamonas sp. [Griffin 1972, Iwaki 2002]

References:
[Griffin 1972] Griffin, M.; Trudgill, P.W. The metabolism of cyclopentanol by Pseudomonas N.C.I.B. 9872 (1972), Biochem. J., 129, 595-603.
[Iwaki 2002] Iwaki, H.; Hasegawa, Y.; Wang, S.; Kayser, M.M.; Lau, P.C.K. Cloning and characterization of a gene cluster involved in cyclopentanol metabolism in Comamonas sp. strain N.C.I.M.B. 9872 and biotransformations effected by Eschericha coli-expressed cyclopentanone 1,2-monooxygenase (2002), Appl. Environ. Microbiol., 68, 5671-5684.